An enzyme

This enzyme is Transferred to 1.14.19.2.
EC 1.14.99.6
Class: Oxidoreductases > Acting on paired donors, with incorporation or reduction of molecular oxygen > Miscellaneous

[Comment]
  Transferred entry: acyl-[acyl-carrier-protein] desaturase. Now EC 1.14.19.2, acyl-[acyl-carrier-protein] desaturase

[History]
  EC 1.14.99.6 created 1972, modified 2000, deleted 2000
